Organism: Saccharolobus islandicus (strain Y.N.15.51 / Yellowstone #2) (Sulfolobus islandicus)

Sub-pathway: 5-aminolevulinate from L-glutamyl-tRNA(Glu)
Step 1 of 2: Glutamyl-tRNA reductase, gene hemA (YN1551_0841), UniProt C3NF67, EC 1.2.1.70
  (S)-4-amino-5-oxopentanoate + tRNA(Glu) + NADP(+) = L-glutamyl-tRNA(Glu) + NADPH + H(+) [RHEA:12344]
  Function: Catalyzes the NADPH-dependent reduction of glutamyl-tRNA(Glu) to glutamate 1-semialdehyde (GSA).
  Evidence for the pathway: by sequence model
Step 2 of 2: Glutamate-1-semialdehyde 2,1-aminomutase, gene hemL (YN1551_0843), UniProt C3NF69, EC 5.4.3.8
  (S)-4-amino-5-oxopentanoate = 5-aminolevulinate [RHEA:14265]
  Cofactors: pyridoxal 5'-phosphate
  Location: Cytoplasm
  Evidence for the pathway: by sequence model

Sub-pathway: coproporphyrinogen-III from 5-aminolevulinate
Step 2 of 4: Probable porphobilinogen deaminase, gene hemC (YN1551_0844), UniProt C3NF70, EC 2.5.1.61
  4 porphobilinogen + H2O = hydroxymethylbilane + 4 NH4(+) [RHEA:13185]
  Cofactors: dipyrromethane
  Evidence for the pathway: by sequence model

Pathway: protoporphyrin-IX biosynthesis (porphyrin-containing compound metabolism) in Saccharolobus islandicus (strain Y.N.15.51 / Yellowstone #2) (Sulfolobus islandicus).
